Olfr485 (MGI:MGI:3030319)
GO-CAM causal activity model. Organism: Mus musculus.

Annotated activities:
- Or5p61 acts causally upstream of or within sensory perception of smell [sequence alignment: PMID 14611657]
- Or5p61 acts causally upstream of or within G protein-coupled receptor signaling pathway [sequence alignment: PMID 14611657]
- Or5p61 has olfactory receptor activity [sequence alignment: PMID 14611657]
Other statements:
- Or5p61 (located in membrane) [sequence alignment: PMID 14611657]